Glutathione S-transferase A3 (gene GSTA3, UniProt Q16772, HMDBP00826, locus 6p12.1); also called GST class-alpha member 3, Glutathione S-transferase A3-3

Organism: Homo sapiens
Type: enzyme
EC: 2.5.1.18
Location: Cytoplasm
General function: Involved in glutathione transferase activity
Specific function: Conjugation of reduced glutathione to a wide number of exogenous and endogenous hydrophobic electrophiles. Catalyzes isomerization reactions that contribute to the biosynthesis of steroid hormones. Efficiently catalyze obligatory double-bond isomerizations of delta(5)-androstene-3,17-dione and delta(5)-pregnene-3,20-dione, precursors to testosterone and progesterone, respectively.
Domains: GST_C (PF00043), GST_N (PF02798)

Reactions:
RX+Glutathione = HX+R-S-glutathione (experimental data)
RX+Glutathione = Halide + R-S-Glutathione (experimental data; R03522)
Naphthalene epoxide + Glutathione = (1R)-Hydroxy-(2R)-glutathionyl-1,2-dihydronaphthalene (experimental data; R07002)
(1S,2R)-Naphthalene 1,2-oxide + Glutathione = (1R)-Glutathionyl-(2R)-hydroxy-1,2-dihydronaphthalene (experimental data; R07003)
(1S,2R)-Naphthalene 1,2-oxide + Glutathione = (1S)-Hydroxy-(2S)-glutathionyl-1,2-dihydronaphthalene (experimental data; R07004)
1-Nitronaphthalene-7,8-oxide + Glutathione = 1-Nitro-7-hydroxy-8-glutathionyl-7,8-dihydronaphthalene (experimental data; R07023)
1-Nitronaphthalene-7,8-oxide + Glutathione = 1-Nitro-7-glutathionyl-8-hydroxy-7,8-dihydronaphthalene (experimental data; R07024)
1-Nitronaphthalene-5,6-oxide + Glutathione = 1-Nitro-5-hydroxy-6-glutathionyl-5,6-dihydronaphthalene (experimental data; R07025)
1-Nitronaphthalene-5,6-oxide + Glutathione = 1-Nitro-5-glutathionyl-6-hydroxy-5,6-dihydronaphthalene (experimental data; R07026)
Bromobenzene-3,4-oxide + Glutathione = 3,4-Dihydro-3-hydroxy-4-S-glutathionyl bromobenzene (experimental data; R07069)
Bromobenzene-2,3-oxide + Glutathione = 2,3-Dihydro-2-S-glutathionyl-3-hydroxy bromobenzene (experimental data; R07070)
Benzo[a]pyrene-4,5-oxide + Glutathione = 4,5-Dihydro-4-hydroxy-5-S-glutathionyl-benzo[a]pyrene (experimental data; R07083)
reaction R07084 (experimental data)
2,2-Dichloroacetaldehyde + Glutathione = S-(2,2-Dichloro-1-hydroxy)ethyl glutathione (experimental data; R07091)
reaction R07092 (experimental data)
reaction R07093 (experimental data)
reaction R07094 (experimental data)
reaction R07100 (experimental data)
reaction R07113 (experimental data)
reaction R07116 (experimental data)
reaction R08280 (experimental data)
2,3-Epoxyaflatoxin B1 + Glutathione = Aflatoxin B1exo-8,9-epoxide-GSH (experimental data; R09409)

Pathways:
Chemical carcinogenesis - DNA adducts (map05204); Drug metabolism - cytochrome P450 (map00982); Glutathione metabolism (map00480); Metabolism of xenobiotics by cytochrome P450 (map00980)

Associated metabolites:
Testosterone; Glutathione (PMID 17139284, 17016423, 9480897, 8910329, 10085232, 10592235); Sulfate; Water; Hydrochloric acid; Naphthalene epoxide; (1R)-Hydroxy-(2R)-glutathionyl-1,2-dihydronaphthalene; (1S,2R)-Naphthalene 1,2-oxide; (1R)-Glutathionyl-(2R)-hydroxy-1,2-dihydronaphthalene; (1S)-Hydroxy-(2S)-glutathionyl-1,2-dihydronaphthalene; 1-Nitronaphthalene-7,8-oxide; 1-Nitro-7-hydroxy-8-glutathionyl-7,8-dihydronaphthalene; 1-Nitro-7-glutathionyl-8-hydroxy-7,8-dihydronaphthalene; 1-Nitronaphthalene-5,6-oxide; 1-Nitro-5-hydroxy-6-glutathionyl-5,6-dihydronaphthalene; 1-Nitro-5-glutathionyl-6-hydroxy-5,6-dihydronaphthalene; Bromobenzene-3,4-oxide; 3,4-Dihydro-3-hydroxy-4-S-glutathionyl bromobenzene; Bromobenzene-2,3-oxide; 2,3-Dihydro-2-S-glutathionyl-3-hydroxy bromobenzene; Benzo[a]pyrene-4,5-oxide; 4,5-Dihydro-4-hydroxy-5-S-glutathionyl-benzo[a]pyrene; Benzo[a]pyrene-7,8-diol; 7,8-Dihydro-7-hydroxy-8-S-glutathionyl-benzo[a]pyrene; 2,2-Dichloroacetaldehyde; S-(2,2-Dichloro-1-hydroxy)ethyl glutathione; 1,1-Dichloroethylene epoxide; 2-(S-Glutathionyl)acetyl chloride; Chloroacetyl chloride; S-(2-Chloroacetyl)glutathione; 2-(S-Glutathionyl)acetyl glutathione; Trichloroethylene; S-(1,2-Dichlorovinyl)glutathione; 1,2-Dibromoethane; Hydrogen Ion; Glutathione episulfonium ion; Bromide; 2-Bromoacetaldehyde; S-(Formylmethyl)glutathione; Aldophosphamide; 4-Glutathionyl cyclophosphamide; 2,3-Epoxyaflatoxin B1; Aflatoxin B1exo-8,9-epoxide-GSH

Gene Ontology:
Biological process: glutathione metabolic process; xenobiotic metabolic process
Cellular component: cytosol
Function: catalytic activity; transferase activity; transferase activity, transferring alkyl or aryl (other than methyl) groups; glutathione transferase activity
Molecular function: glutathione transferase activity
Process: metabolism; physiological process; metabolic process

References:
PMID 14574404, PMID 15489334, PMID 8307579, PMID 11418619, PMID 9480897